One subsystem of iSynCJ816, a genome-scale metabolic model of Synechocystis sp. PCC 6803: 6 reactions and 4 genes.
The model file names no subsystems; reactions are grouped by the subsystem or pathway that their identifiers have in BiGG, VMH, KEGG or MetaCyc, so a group may be only a fragment of its pathway.

1. Homogenitisate phytyltransferase, EC 2.5.1.115
   H+ + Homogentisate C8H7O4 + Phytyl diphosphate => 2-Methyl-6-phytylquinol + CO2 + Diphosphate  (cytosol)
   Genes: SGL_RS08065

2. Tocopherol cyclase (d), EC 5.5.1.24
   2-Methyl-6-phytylquinol <=> Delta-Tocopherol  (cytosol)
   Genes: SGL_RS08070

3. Tocopherol O-methyltransferase(2), EC 2.1.1.95
   S-Adenosyl-L-methionine + Delta-Tocopherol <=> S-Adenosyl-L-homocysteine + Beta-Tocopherol + H+  (cytosol)
   Genes: SGL_RS15350

4. Tocopherol O-methyltransferase, EC 2.1.1.95
   S-Adenosyl-L-methionine + Gamma-Tocopherol <=> S-Adenosyl-L-homocysteine + Alpha-Tocopherol + H+  (cytosol)
   Genes: SGL_RS15350

5. 2-methyl-6-phytylbenzoquinone methyltransferase, EC 2.1.1.295
   2-Methyl-6-phytylquinol + S-Adenosyl-L-methionine <=> 2,3-Dimethyl-5-phytylquinol + S-Adenosyl-L-homocysteine + H+  (cytosol)
   Genes: SGL_RS11800

6. Tocopherol cyclase (g), EC 5.5.1.24
   2,3-Dimethyl-5-phytylquinol <=> Gamma-Tocopherol  (cytosol)
   Genes: SGL_RS08070

Genes: SGL_RS08065, SGL_RS08070, SGL_RS15350, SGL_RS11800

Subsystem: Ubiquinone and other pterpenoids biosynthesis